Relations of Homo sapiens USP17L5 in Comparative Toxicogenomics Database, through Pathway Commons

USP17L5 is affected by Lactic Acid [PMID 30851411]; methylisothiazolinone [PMID 31629900]; mocetinostat [PMID 26378038].